SEPTIN7 (septin 7)
Signalling relations curated in SPIKE. Organism: Homo sapiens.

Upstream: NF-Y activates (+) SEPTIN7 by transcription regulation [Testa 2005, PMID 15647281]
Interacts with: CCNK (IP) [PMID 16713569]; SEPTIN2 (IP) [PMID 17353931]